Ortholog: tRNA-dihydrouridine synthase C
KEGG ortholog K05541
Symbol: dusC
EC: 1.-.-.-

Functional classification:
  KEGG Orthology (KO) > Brite Hierarchies > Protein families: genetic information processing > Transfer RNA biogenesis
  Transfer RNA biogenesis > Prokaryotic type > tRNA modification factors > Dihydorouridine synthases

Genes in model organisms:
  Escherichia coli K-12 MG1655: dusC
  Pseudomonas aeruginosa PAO1: PA3129

Cross-references:
  COG: COG0042
  GO: 0017150

References:
  de Crecy-Lagard V. Identification of genes encoding tRNA modification enzymes by comparative genomics. Methods Enzymol 425:153-83 (2007) doi:10.1016/S0076-6879(07)25007-4
